Caption: G protein-coupled receptors (GPCR), including receptors for AngII, endothelin-1 and α1a-R, are coupled to activation of protein kinase C (PKC) in cardiomyocytes. PKC directly activates AE3 by phosphorylation of Ser-67 () and also activates the MAP kinase signalling pathway (MAPK), which in turn activates NHE1. AE3 and NHE1 physically associate with cytosolic carbonic anhydrase II (CAII), which activates their transport activity by supplying HCO3− and H+ for their respective transport functions. Co-activation of AE3 and NHE1 is pathological, since the acid generated by AE3 efflux of bicarbonate is in turn removed by NHE1. Resulting hyperactivity of NHE1 causes cellular sodium loading. Sodium activates PKC (), resulting in feed-forward activation of PKC. Elevated cytosolic sodium levels reduce activity of the plasma membrane sodium–calcium exchanger, which is normally required to maintain low calcium levels. Activated PKC and elevated cytosolic calcium levels will contribute to hypertrophic growth in the myocardium (; ). 6-Ethoxyzolamide may arrest the hypertrophic programme directly by inhibition of carbonic anhydrase and indirectly by limiting substrates for transport by NHE1 and AE3fl.
Paper: Carbonic anhydrase inhibition prevents and reverts cardiomyocyte hypertrophy. Bernardo V Alvarez, et al. J Physiol. 2007 Feb 15;579(Pt 1):127-145. PMC2075384, F10
Pathway figure: Carbonic anhydrase inhibition prevents and reverts cardiomyocyte hypertrophy
